1-naphthylacetylspermine
Rattus norvegicus, Comparative Toxicogenomics Database, MeSH C067506

Interactions in context:
- GRIA2 protein results in decreased susceptibility to 1-naphthylacetylspermine (PMID 28725974)
- 1-naphthylacetylspermine inhibits the reaction [alpha-Amino-3-hydroxy-5-methyl-4-isoxazolepropionic Acid results in decreased expression of TH protein] (PMID 36775207)
- 1-naphthylacetylspermine inhibits the reaction [TNF protein results in increased susceptibility to alpha-Amino-3-hydroxy-5-methyl-4-isoxazolepropionic Acid] (PMID 21276434)

Effects on cell and tissue processes:
- 1-naphthylacetylspermine inhibits the reaction [TNF protein promotes the reaction [alpha-Amino-3-hydroxy-5-methyl-4-isoxazolepropionic Acid promotes the reaction [Calcium results in increased activation of cysteine-type endopeptidase activity]]], in Purkinje Cells (PMID 21276434)
- 1-naphthylacetylspermine inhibits the reaction [fenvalerate results in increased cell death], in Neurons, Cells, Cultured (PMID 26961610)
- 1-naphthylacetylspermine inhibits the reaction [Methoxychlor results in increased cell death], in Neurons, Cells, Cultured (PMID 26961610)
- 1-naphthylacetylspermine inhibits the reaction [alpha-Amino-3-hydroxy-5-methyl-4-isoxazolepropionic Acid affects cellular zinc ion homeostasis], in Pars Compacta, Intracellular Space (PMID 33400970)
- 1-naphthylacetylspermine inhibits the reaction [alpha-Amino-3-hydroxy-5-methyl-4-isoxazolepropionic Acid results in increased positive regulation of AMPA receptor activity], in Purkinje Cells (PMID 21276434)
- 1-naphthylacetylspermine inhibits the reaction [[alpha-Amino-3-hydroxy-5-methyl-4-isoxazolepropionic Acid results in increased positive regulation of AMPA receptor activity] which results in increased uptake of Cobalt], in Purkinje Cells (PMID 21276434)
- 1-naphthylacetylspermine inhibits the reaction [TNF protein promotes the reaction [alpha-Amino-3-hydroxy-5-methyl-4-isoxazolepropionic Acid results in increased positive regulation of AMPA receptor activity]], in Purkinje Cells (PMID 21276434)
- 1-naphthylacetylspermine inhibits the reaction [TNF protein promotes the reaction [[alpha-Amino-3-hydroxy-5-methyl-4-isoxazolepropionic Acid results in increased positive regulation of AMPA receptor activity] which results in increased uptake of Cobalt]], in Purkinje Cells (PMID 21276434)
- 1-naphthylacetylspermine inhibits the reaction [[Carbofuran results in increased susceptibility to Excitatory Amino Acid Agonists] which results in increased positive regulation of cell death], in Cerebral Cortex, Neurons, Cells, Cultured (PMID 28725974)
- 1-naphthylacetylspermine inhibits the reaction [TNF protein promotes the reaction [alpha-Amino-3-hydroxy-5-methyl-4-isoxazolepropionic Acid results in increased positive regulation of neuron death]], in Purkinje Cells (PMID 21276434)
- 1-naphthylacetylspermine inhibits the reaction [[alpha-Amino-3-hydroxy-5-methyl-4-isoxazolepropionic Acid affects zinc ion homeostasis] which results in increased abundance of Zinc], in Pars Compacta (PMID 36775207)
